16-ketoestrone
Rattus norvegicus, Comparative Toxicogenomics Database, MeSH C002591

Interactions in context:
- [AKR1B8 protein co-treated with NADP] affects the reduction of 16-ketoestrone (PMID 18845131)
